TRAF3: innate immunity interactions
Curated in InnateDB. Organism: Homo sapiens.

IKBKE physically associates with TRAF3 (physical association). anti tag coimmunoprecipitation, epithelial cell, embryonic kidney cell line, PMID 24763515
NMRAL1 physically associates with TRAF3 (physical association). anti tag coimmunoprecipitation, epithelial cell, embryonic kidney cell line, PMID 24763515